USP15 (Homo sapiens): relations recorded in Comparative Toxicogenomics Database
Pathway Commons computed the links between genes from records about chemicals. Many just mean that two genes share a chemical or a treatment in the cited papers.

USP15 changes the state of NFKBIA [PMID 24068670].
USP15 has its expression controlled by INS [PMID 28628672]; NOG [PMID 27188386].
USP15 has its state changed by OGA.
USP15 is affected by 1-nitropyrene [PMID 19041380]; 2,2',4,4'-Tetrabromodiphenyl ether [PMID 31675489]; 2,4,6-tribromophenol [PMID 31675489]; 3-isobutyl-1-methyl-7H-xanthine [PMID 28628672]; Ca ++ [PMID 24068670]; FR900359 [PMID 37730182]; Gold [PMID 25523186]; Manganese [PMID 17175027]; N(alpha)-methyl-L-tryptophan [PMID 31054353]; acetylsalicylic acid [PMID 11906190]; aflatoxin B1 [PMID 30157460]; aristolochic acid A [PMID 33212167]; benzo[a]pyrene [PMID 33278487]; benzo[e]pyrene [PMID 30157460]; beta-endorphin [PMID 24068670]; bisphenol A [PMID 28628672, 33391824, 34186270]; bisphenol F [PMID 28628672]; butanal [PMID 26079696]; cadmium dichloride [PMID 24527689]; caffeine [PMID 35688186]; cobalt dichloride [PMID 19376846, 24386269]; copper(II) oxide [PMID 22077320]; decabromodiphenyl ether [PMID 31675489]; deoxynivalenol [PMID 22846391, 35307453]; dexamethasone [PMID 28628672].
USP15 is affected by dicrotophos [PMID 28302478]; dioxygen [PMID 17175027]; dorsomorphin [PMID 27188386]; enzyme inhibitor [PMID 23301498]; ethyl methanesulfonate [PMID 23649840]; formaldehyde [PMID 23649840]; indometacin [PMID 28628672]; ivermectin [PMID 32959892]; manganese(II) chloride [PMID 17175027]; methapyrilene [PMID 30157460]; methotrexate [PMID 24449571]; methyl methanesulfonate [PMID 23649840]; morphine [PMID 24068670]; perfluorooctane-1-sulfonic acid [PMID 27153767]; phenylmercury acetate [PMID 26272509, 27188386]; polychlorobiphenyl [PMID 21334430]; silicon dioxide [PMID 34973136]; trichostatin A [PMID 24935251]; valproic acid [PMID 19101580, 23179753, 24383497, 24935251, 25979313, 26272509 and 3 more].